Organism: Homo sapiens
Specific function: Forms the heterodimeric complex core-binding factor (CBF) with CBFB. RUNX members modulate the transcription of their target genes through recognizing the core consensus binding sequence 5'-TGTGGT-3', or very rarely, 5'-TGCGGT-3', within their regulatory regions via their runt domain, while CBFB is a non-DNA-binding regulatory subunit that allosterically enhances the sequence-specific DNA-binding capacity of RUNX. The heterodimers bind to the core site of a number of enhancers and promoters, including murine leukemia virus, polyomavirus enhancer, T-cell receptor enhancers, LCK, IL3 and GM-CSF promoters (By similarity). May be involved in the control of cellular proliferation and/or differentiation. In association with ZFHX3, upregulates CDKN1A promoter activity following TGF-beta stimulation (PubMed:20599712). CBF complexes repress ZBTB7B transcription factor during cytotoxic (CD8+) T cell development. They bind to RUNX-binding sequence within the ZBTB7B locus acting as transcriptional silencer and allowing for cytotoxic T cell differentiation. CBF complexes binding to the transcriptional silencer is essential for recruitment of nuclear protein complexes that catalyze epigenetic modifications to establish epigenetic ZBTB7B silencing (By similarity).
Domains: Runt (PF00853), RunxI (PF08504)

## Pathways
Epstein-Barr virus infection (map05169); Th1 and Th2 cell differentiation (map04658)

## Associated metabolites
TGF-beta

## Gene Ontology
Biological process: regulation of transcription, DNA-dependent; hemopoiesis; neuron differentiation; positive regulation of transcription, DNA-dependent; negative regulation of transcription from RNA polymerase II promoter; ossification; regulation of transcription from RNA polymerase II promoter; protein phosphorylation; negative regulation of cell cycle; chondrocyte differentiation; negative regulation of epithelial cell proliferation; regulation of cell differentiation; negative regulation of CD4-positive, alpha-beta T cell differentiation; response to transforming growth factor beta; positive regulation of CD8-positive, alpha-beta T cell differentiation; peripheral nervous system neuron development
Cellular component: cytosol; cytoplasm; nucleus; nucleolus; intracellular membrane-bounded organelle; nucleoplasm; chromatin; core-binding factor complex
Molecular function: ATP binding; sequence-specific DNA binding transcription factor activity; RNA polymerase II core promoter proximal region sequence-specific DNA binding; DNA-binding transcription factor activity, RNA polymerase II-specific; sequence-specific double-stranded DNA binding; RNA polymerase II transcription regulatory region sequence-specific DNA binding

## References
PMID 15489334, PMID 16710414, PMID 18220336, PMID 16652147, PMID 28112733, PMID 7607690, PMID 7622058, PMID 7835892, PMID 9751710, PMID 20599712, PMID 20100835

Protein: Runt-related transcription factor 3 (gene RUNX3, UniProt Q13761, HMDBP14478); also called Acute myeloid leukemia 2 protein, Core-binding factor subunit alpha-3, Oncogene AML-2, Polyomavirus enhancer-binding protein 2 alpha C subunit, SL3-3 enhancer factor 1 alpha C subunit, SL3/AKV core-binding factor alpha C subunit, CBF-alpha-3, PEA2-alpha C, PEBP2-alpha C